# C4a-C6a:*-O6a:C3b+O4a-C3b+O6a
KEGG reaction class RC00186 (atom-type changes at the reaction centre, the different atoms and the matched atoms)

## Substrate-product pairs
Propynoate / 2-Propynal

## Reactions
2-Propynal + NAD+ + H2O <=> Propynoate + NADH + H+ (R02940)
PQQH2 + Propynoate <=> 2-Propynal + PQQ + H2O (R03535)

## Orthologs
aldehyde dehydrogenase (NAD+) [EC:1.2.1.3] (K00128)
aldehyde dehydrogenase family 9 member A1 [EC:1.2.1.47 1.2.1.3] (K00149)
aldehyde dehydrogenase family 7 member A1 [EC:1.2.1.31 1.2.1.8 1.2.1.3] (K14085)
